Organism: Bacillus subtilis 168
Source: SubtiWiki

Activated targets (2):
Operon ftsW-pycA
  - ftsW (BSU_14850), SEDS family peptidoglycan glycosyltransferase
  - pycA (BSU_14860), pyruvate carboxylase

Regulon: yofA regulon
transcriptional activator (LysR family)
Locus: BSU_18420
